Subunit: KHNYN
Organism: Homo sapiens

Complexes listed under this subunit:
KHNYN x2 [PDB; PDB:9hts, PDB:9cs9]